Molecular mechanisms of activation, amplification, regulation, and evasion of the AP C3 convertase
Manipulating the mediator: modulation of the alternative complement pathway C3 convertase in health, disease and therapy. Daniel Ricklin. Immunobiology. ;217(11):1057-1066. PMC3521040, F2

Molecular mechanisms of activation, amplification, regulation, and evasion of the AP C3 convertase. (A) Convertase-mediated activation of C3 on unprotected surfaces. After the initial deposition of C3b by various routes, FB binds to the opsonin to form a pro-convertase that converts from a closed to an open form and allows binding of FD. Bound FD gains the ability to cleave FB and releases the Ba fragment, thereby creating the final AP C3 convertase (C3bBb). C3 appears to bind the convertase and gets cleaved by the Bb protease. Conformational changes expose the thioester and bring it close to the target surface to allow covalent deposition. The C3a/ANA domain is depicted as a pale blue polygon in the cartoon of C3. (B) Convertase regulation by RCA on self-surfaces. Decay acceleration activity (DAA) is mediated by binding of CD35, CD55 or FH to the convertase and competitive replacement of Bb. In the case of cofactor activity (CA), the regulators CD35, CD46 and FH form a binding platform for factor I (FI) and mediate the cleavage of C3b to iC3b (or C3dg). In the RCA cartoons, red and pink circles reflect regulatory and recognition domains, respectively. (C–E) Convertase-targeted evasion strategies by human pathogens. While most pathogens either attract RCA to their surface or express RCA mimics (C), Staphylococcus aureus secretes at least two direct inhibitors that either allosterically impair formation of the convertase (Efb; D) or trap it in a state where it is unable to cleave C3 or participate in any other downstream events (SCIN; E).

Candidate Homo sapiens genes, from OCR of the figure and alias matching: C3, CP, FH, CD55, CD46, VCP, SCIN
